# SIRT1 (sirtuin 1)

Organism: Homo sapiens
Source: PhosphoSitePlus regulatory sites

Modified sites with a known effect (16):
- S27 phosphorylation: ADREAASsPAGEPLR | function: activity, induced; acetylation; protein stabilization; ubiquitination; intracellular localization; enzymatic activity, induced | process: carcinogenesis, induced; cell motility, induced; cell growth, induced; transcription, induced; signaling pathway regulation | note: inhibits ubiquitination of itself, induces deacetylation of Snail to increase the production of IL-6/IL8; expression and regulation of SIRT1 target antioxidative and anti-inflammatory genes increased | PMID 20027304; 23754392; 34826187
- S47 phosphorylation: DGPGLERsPGEPGGA | function: activity, induced; protein stabilization; intracellular localization; enzymatic activity, induced | process: carcinogenesis, induced; DNA repair, induced; cell growth, induced; apoptosis, inhibited; transcription, induced; signaling pathway regulation | protein binding: p53 (induced) | note: induces deacetylation of p53; expression and regulation of SIRT1 target antioxidative and anti-inflammatory genes increased | PMID 20027304; 23754392; 34153425; 34188177
- Y280 phosphorylation: FRSRDGIyARLAVDF | domain SIR2 | function: molecular association, regulation | process: transcription, inhibited | protein binding: STAT3 (induced) | PMID 29789426
- Y301 phosphorylation: QAMFDIEyFRKDPRP | domain SIR2 | function: molecular association, regulation | process: transcription, inhibited | protein binding: STAT3 (induced) | PMID 29789426
- T344 phosphorylation: GKLLRNYtQNIDTLE | domain SIR2 | function: molecular association, regulation; acetylation; enzymatic activity, inhibited | process: cell cycle regulation; apoptosis, induced; cytoskeletal reorganization; transcription, induced; signaling pathway regulation | protein binding: DBC-1 (disrupted); PLK2 (induced) | note: suppress centriole duplication; induces deacetylation of PLK2; regulates p53 acetylation and hence signaling; attenuaties the affinity of SIRT1 for its substrate p53, T344-p promoted apoptosis of HCC cells | PMID 22728651; 24959379; 30517871
- K499 ubiquitylation: RLGGEYAkLCCNPVK | function: protein degradation | process: carcinogenesis, inhibited; cell growth, inhibited; cell motility, inhibited | PMID 32361710
- K519 ubiquitylation: EKPPRTQkELAYLSE | function: protein degradation | process: carcinogenesis, inhibited; cell growth, inhibited; cell motility, inhibited | PMID 32361710
- T530 phosphorylation: YLSELPPtPLHVSED | function: molecular association, regulation; acetylation; intracellular localization; enzymatic activity, induced | process: cell cycle regulation; autophagy, induced; cytoskeletal reorganization | protein binding: ATG7 (induced); PABP 1 (induced); REG3G (disrupted) | note: suppress centriole duplication | PMID 19107194; 20027304; 24011073; 28756945; 30517871
- S540 phosphorylation: HVSEDSSsPERTSPP | function: acetylation; intracellular localization; enzymatic activity, induced | process: cell cycle regulation; cytoskeletal reorganization | note: suppress centriole duplication | PMID 19107194; 30517871
- K610 acetylation: VGSSTGEkNERTSVA | function: enzymatic activity, inhibited | process: cell growth, induced | note: in CRC cells | PMID 37530744
- S615 phosphorylation: GEKNERTsVAGTVRK | function: molecular association, regulation; acetylation; protein conformation; enzymatic activity, induced | process: transcription, induced | protein binding: p53 (induced); DBC1 (disrupted) | note: inhibits PGC-1a deacetylation | PMID 34216621
- K622 methylation: SVAGTVRkCWPNRVA | function: molecular association, regulation | protein binding: L3MBTL iso4 (induced) | PMID 23583077
- S669 phosphorylation: EDDVLSSsSCGSNSD | function: molecular association, regulation; acetylation; protein conformation; enzymatic activity, induced | process: transcription, induced | protein binding: p53 (induced); DBC1 (disrupted) | note: inhibits PGC-1a deacetylation | PMID 34216621
- S682 phosphorylation: SDSGTCQsPSLEEPM | function: intracellular localization | process: apoptosis, induced; transcription, induced | note: localized to PML-NBs, facilitates efficient p53 acetylation, potentiates apoptotic p53 target gene expression | PMID 26113041
- S732 phosphorylation: EAINEAIsVKQEVTD | function: molecular association, regulation; acetylation; protein conformation; enzymatic activity, induced | process: transcription, induced | protein binding: p53 (induced); DBC1 (disrupted) | note: inhibits PGC-1a deacetylation | PMID 34216621
- K734 sumoylation: INEAISVkQEVTDMN | function: acetylation; enzymatic activity, induced | process: apoptosis, inhibited; transcription, inhibited | note: induces deacetylation of p53 | PMID 17934453

Protein type: Apoptosis; DEACETYLASE; Deacetylase; EC 3.5.1.-; Nuclear receptor co-regulator
UniProt: Q96EB6
